NTR2 (SGD:S000001730)
GO-CAM causal activity model. Organism: Saccharomyces cerevisiae S288C.

Annotated activities:
- NTR2 acts in spliceosomal complex disassembly [direct assay: PMID 16880513]
- NTR2 has no recorded molecular function [no data found: GO_REF:0000015]
Other statements:
- NTR2 (located in cytoplasm) [high throughput direct assay: PMID 14562095]
- NTR2 (located in endoplasmic reticulum) [high throughput direct assay: PMID 14562095]
- NTR2 (located in nucleus) [high throughput direct assay: PMID 14562095]
- NTR2 (part of U2-type post-mRNA release spliceosomal complex) [direct assay: PMID 16357217]
- NTR2 (part of spliceosomal complex) [direct assay: PMID 16880513]